Otud5 (MGI:MGI:1859615)
GO-CAM causal activity model. Organism: Mus musculus.

Annotated activities:
- Otud5 has K48-linked deubiquitinase activity [PMID 22245969]
- Otud5 has K63-linked deubiquitinase activity [PMID 22245969]
- Otud5 has deubiquitinase activity [PMID 22245969]
- Otud5 acts causally upstream of or within negative regulation of interleukin-17 production (occurs in T-helper 17 cell) [PMID 25470037]
- Otud5 acts causally upstream of or within regulation of protein stability (input Rorc) [PMID 25470037]
- Otud5 acts causally upstream of or within CD8-positive, alpha-beta T cell differentiation [PMID 25470037]
- Otud5 acts causally upstream of or within proteasome-mediated ubiquitin-dependent protein catabolic process (input Rorc) [PMID 25470037]
- Otud5 acts causally upstream of or within regulation of T-helper 17 type immune response [PMID 25470037]
- Otud5 acts causally upstream of or within protein deubiquitination [PMID 22245969]
- Otud5 acts causally upstream of or within interleukin-9 production [PMID 25470037]
- Otud5 acts causally upstream of or within negative regulation of interleukin-17 production (occurs in induced T-regulatory cell) [PMID 25470037]
- Otud5 acts causally upstream of or within proteasome-mediated ubiquitin-dependent protein catabolic process (input Ubr5) [PMID 25470037]
- Otud5 acts causally upstream of or within interleukin-21 production [PMID 25470037]
- Otud5 acts causally upstream of or within T-helper 17 cell lineage commitment [PMID 25470037]
- Otud5 acts causally upstream of or within negative regulation of interleukin-17 production (occurs in CD8-positive, alpha-beta T cell) [PMID 25470037]
- Otud5 has protein binding; input Ubr5 [PMID 25470037]